MNXR142916: ADPribose 2'-phosphate exchange

Reaction: ADP-D-ribose 2'-phosphate [side 1] = ADP-D-ribose 2'-phosphate [side 2]
Mass and charge balanced. Transport between compartments.
Compounds:
- ADP-D-ribose 2'-phosphate (MNXM1106059; chebi:58673), C15H20N5O17P3, charge -4, SMILES NC1=C2N=CN([C@@H]3O[C@H](COP(=O)([O-])OP(=O)([O-])OC4O[C@H](CO)[C@@H](O)[C@H]4O)[C@@H](O)[C@H]3OP(=O)([O-])[O-])C2=NC=N1

The same reaction in each source database:
- BiGG EX_adprbp_e (ADPribose 2'-phosphate exchange): ADPribose 2'-phosphate [model boundary] = ADPribose 2'-phosphate [extracellular]
- BiGG HMR_9642 (HMR 9642): ADPribose 2'-phosphate [extracellular] = ADPribose 2'-phosphate [cytosol]
- BiGG SK_adprbp_c (Demand for Adenosine-5'-Diphosphate-D-Ribose 2-Phosphate): ADPribose 2'-phosphate [model boundary] = ADPribose 2'-phosphate [cytosol]
- VMH HMR_9642: ADP-D-ribose 2-phosphate(4-) [cytosol] => ADP-D-ribose 2-phosphate(4-) [extracellular]
